MNXR185138: RNA 2',3'-cyclic 3'-phosphodiesterase

Reaction: 2-Prime-Phosphate-Terminated-RNAs (MNXM1091447) + H(+) (MNXM1) = Cyclic-Phosphate-Terminated-RNAs (MNXM727721) + H2O (WATER)
Mass and charge balanced.
Compounds:
- 2-Prime-Phosphate-Terminated-RNAs (MNXM1091447; seedM:cpd36888), C5H7O10P2*2, charge -3, SMILES [*]OP(=O)([O-])OC[C@H]1O[C@@H]([*])[C@H](OP(=O)([O-])[O-])[C@@H]1O
- H(+) (MNXM1; mnx:PROTON), H, charge 1, SMILES [H+]
- Cyclic-Phosphate-Terminated-RNAs (MNXM727721; seedM:cpd26766), C5H6O9P2*2, charge -2, SMILES [*]OP(=O)([O-])OC[C@H]1O[C@@H]([*])[C@@H]2OP(=O)([O-])O[C@@H]21
- H2O (WATER; mnx:WATER), H2O, charge 0, SMILES [H]O[H]
EC numbers: 3.1.4.58 (RNA 2',3'-cyclic 3'-phosphodiesterase)

The same reaction in each source database:
- ModelSEED rxn43417: H2O + Cyclic-Phosphate-Terminated-RNAs = H+ + 2-Prime-Phosphate-Terminated-RNAs
